CORT: pathway-derived functional interactions
Reactome functional interaction network. Organism: Homo sapiens.

CORT is functionally linked, without direction, to [same complex, shared input] GNAI1, GNAI2, GNAI3, GNAT3, GNB1, GNG2, SSTR1, SSTR2, SSTR3, SSTR4, SSTR5.
CORT is inhibited by (-) [inhibition] GPSM1, GPSM3.